Organism: Pseudomonas aeruginosa UCBPP-PA14
EC: 2.1.2.3; 3.5.4.10

Reactions catalysed
AICAR + 10-Formyltetrahydrofolate => FAICAR + tetrahydropteroyl mono-L-glutamate
FAICAR <=> Inosinic acid + Water

Enzyme or complex: AICAR transformylase / IMP cyclohydrolase (Bifunctional purine biosynthesis protein PurH, purH, UniProt Q02FG6)